One subsystem of Curated model of A. baumannii AB5075 (BioModels MODEL2406250009), a genome-scale metabolic model of Acinetobacter baumannii AB5075: 11 reactions and 12 genes.
The model assigns no subsystems; reactions are grouped by the KEGG pathway of their KEGG reaction, so a group may be only a fragment of its pathway.

- D-Ribulose 5-phosphate → 3,4-dihydroxy-2-butanone 4-phosphate + Formate + H+ in the cytosol. 3,4-Dihydroxy-2-butanone-4-phosphate synthase (EC 4.1.99.12), encoded by ABUW_0378 or ABUW_0095 or ABUW_3103.
- 4-(1-D-Ribitylamino)-5-aminouracil + 3,4-dihydroxy-2-butanone 4-phosphate → 6,7-Dimethyl-8-(1-D-ribityl)lumazine + 2 H2O + Phosphate in the cytosol. Riboflavin synthase (EC 2.5.1.78, 2.5.1.9), encoded by ABUW_0094.
- 2 6,7-Dimethyl-8-(1-D-ribityl)lumazine → 4-(1-D-Ribitylamino)-5-aminouracil + Riboflavin in the cytosol. Riboflavin synthase (EC 2.5.1.9), encoded by ABUW_3650.
- ATP + Riboflavin → ADP + FMN + H+ in the cytosol. Riboflavin kinase (EC 2.7.1.26), encoded by ABUW_2177 or ABUW_3861.
- ATP + FMN + H+ → Flavin adenine dinucleotide oxidized + Diphosphate in the cytosol. FMN adenylyltransferase (EC 2.7.7.2), encoded by ABUW_3861.
- FMN + H+ + Nicotinamide adenine dinucleotide - reduced → Reduced FMN + Nicotinamide adenine dinucleotide in the cytosol. FMN reductase (EC 1.5.1.42, 1.5.1.-, 1.5.1.36, 1.5.1.39, 1.5.1.41), encoded by ABUW_3843 or ABUW_0179 or ABUW_2835 or ABUW_3865.
- FMN + H+ + Nicotinamide adenine dinucleotide phosphate - reduced → Reduced FMN + Nicotinamide adenine dinucleotide phosphate in the cytosol. FMN reductase (EC 1.5.1.39, 1.5.1.-, 1.5.1.38), encoded by ABUW_3843 or ABUW_0179 or ABUW_3865.
- GTP + 3 H2O → 2,5-Diamino-6-(ribosylamino)-4-(3H)-pyrimidinone 5'-phosphate + Formate + 2 H+ + Diphosphate in the cytosol. GTP cyclohydrolase II (25drapp) (EC 3.5.4.25), encoded by ABUW_0378.
- 2,5-Diamino-6-(ribosylamino)-4-(3H)-pyrimidinone 5'-phosphate + H+ + H2O → 5-Amino-6-(5'-phosphoribosylamino)uracil + Ammonium in the cytosol. Diaminohydroxyphosphoribosylaminopryrimidine deaminase (25drapp) (EC 3.5.4.26), encoded by ABUW_3652.
- 5-Amino-6-(5'-phosphoribosylamino)uracil + H+ + Nicotinamide adenine dinucleotide phosphate - reduced → 5-Amino-6-(5'-phosphoribitylamino)uracil + Nicotinamide adenine dinucleotide phosphate in the cytosol. 5-amino-6-(5-phosphoribosylamino)uracil reductase (EC 1.1.1.193), encoded by ABUW_3652.
- 5-Amino-6-(5'-phosphoribitylamino)uracil + H2O → 4-(1-D-Ribitylamino)-5-aminouracil + Phosphate in the cytosol. Pyrimidine phosphatase (EC 3.1.3.-, 3.1.3.104), no gene assigned.

Subsystem: Riboflavin metabolism